# NrdR regulon

Organism: Cellvibrio japonicus Ueda107
Source: RegPrecise 3
Regulator type: Transcription factor
Regulation mode: repressor
Size: 2 genes in 1 operons
Method: comparative genomics reconstruction; positions are relative to the first gene's start codon

Regulated operons:
- nrdA-nrdB. Sites: CCGCATTATCTTGTAG at -487 (score 3.6); CCCCTAGATATAGGTT at -456 (score 4.2); CCACTATATCTAGTGG at -255 (score 5.2). Genes: nrdA (CJA_1569): Ribonucleotide reductase of class Ia (aerobic), alpha subunit (EC 1.17.4.1); nrdB (CJA_1568): Ribonucleotide reductase of class Ia (aerobic), beta subunit (EC 1.17.4.1).

Biological process: Deoxyribonucleotide biosynthesis
Effector: Deoxyribonucleotides
Regulator family: NrdR
Regulator locus tag: CJA_2699
Regulog: NrdR - Oceanospirillales/Alteromonadales
